Automatic matches of the figure's words to Homo sapiens gene names (unchecked): FSIP1, ATG13, ULK1, APC, CTNNB1, TSC2, TSC1, MTOR

Caption: FSIP1 silencing promotes autophagy by releasing ULK1 from the FSIP1–ULK1 complex and causes chemoresistance through AMPK activation, Wnt/β-catenin pathway inhibition, and reduction in cell proliferation and migration, thus regulating the survival of TNBC.
Paper: FSIP1 regulates autophagy in breast cancer. Caigang Liu, et al. Proc Natl Acad Sci U S A. 2018 Dec 18;115(51):13075-13080. PMC6304934, F7
Pathway figure: FSIP1 regulates autophagy in breast cancer.
